Organism: Mus musculus
Source: CellChatDB v2

Ligand -> receptor pairs (+ joins subunits):
- Tnfsf11 -> Tnfrsf11a (secreted signaling; KEGG: mmu04060)
- Tnfsf11 -> Tnfrsf11b (secreted signaling; KEGG: mmu04060)

Ligand-side genes: Tnfsf11 (Tumor necrosis factor ligand superfamily member 11)
Receptor genes: Tnfrsf11a (Tumor necrosis factor receptor superfamily member 11A); Tnfrsf11b (Tumor necrosis factor receptor superfamily member 11B)

Signalling family: RANKL signalling